an alpha-L-Fuc-(1->2)-beta-D-Gal-(1->4)-beta-D-GlcNAc derivative + UDP-N-acetyl-alpha-D-galactosamine = an alpha-D-GalNAc-(1->3)-[alpha-L-Fuc-(1->2)]-beta-D-Gal-(1->4)-beta-D-GlcNAc derivative + UDP + H(+)
Rhea reaction RHEA:84507

Left side:
- an alpha-L-Fuc-(1->2)-beta-D-Gal-(1->4)-beta-D-GlcNAc derivative [α-L-fucosyl-(1→2)-β-D-galactosyl-(1→4)-N-acetyl-β-D-glucosaminide]: CHEBI:133510; formula C20H34NO15R, charge 0; SMILES *O[C@@H]1O[C@H](CO)[C@@H](O[C@@H]2O[C@H](CO)[C@H](O)[C@H](O)[C@H]2O[C@@H]2O[C@@H](C)[C@@H](O)[C@@H](O)[C@@H]2O)[C@H](O)[C@H]1NC(C)=O
- UDP-N-acetyl-alpha-D-galactosamine [UDP-N-acetyl-α-D-galactosamine(2−)]: CHEBI:67138; formula C17H25N3O17P2, charge -2; SMILES CC(=O)N[C@H]1[C@@H](OP(=O)([O-])OP(=O)([O-])OC[C@H]2O[C@@H](n3ccc(=O)[nH]c3=O)[C@H](O)[C@@H]2O)O[C@H](CO)[C@H](O)[C@@H]1O
Right side:
- an alpha-D-GalNAc-(1->3)-[alpha-L-Fuc-(1->2)]-beta-D-Gal-(1->4)-beta-D-GlcNAc derivative [α-D-GalNAc-(1→3)-[α-L-Fuc-(1→2)]-β-D-Gal-(1→4)-β-D-GlcNAc]: CHEBI:232506; formula C28H47N2O20R, charge 0; SMILES *O[C@@H]1O[C@H](CO)[C@@H](O[C@@H]2O[C@H](CO)[C@H](O)[C@H](O[C@H]3O[C@H](CO)[C@H](O)[C@H](O)[C@H]3NC(C)=O)[C@H]2O[C@@H]2O[C@@H](C)[C@@H](O)[C@@H](O)[C@@H]2O)[C@H](O)[C@H]1NC(C)=O
- UDP [UDP(3−)]: CHEBI:58223; formula C9H11N2O12P2, charge -3; SMILES O=c1ccn([C@@H]2O[C@H](COP(=O)([O-])OP(=O)([O-])[O-])[C@@H](O)[C@H]2O)c(=O)[nH]1
- H(+) [hydron]: CHEBI:15378; formula H, charge 1; SMILES [H+]
Reaction SMILES (left to right): *O[C@@H]1O[C@H](CO)[C@@H](O[C@@H]2O[C@H](CO)[C@H](O)[C@H](O)[C@H]2O[C@@H]2O[C@@H](C)[C@@H](O)[C@@H](O)[C@@H]2O)[C@H](O)[C@H]1NC(C)=O.CC(=O)N[C@H]1[C@@H](OP(=O)([O-])OP(=O)([O-])OC[C@H]2O[C@@H](N3C=CC(=O)NC3=O)[C@H](O)[C@@H]2O)O[C@H](CO)[C@H](O)[C@@H]1O>>*O[C@@H]1O[C@H](CO)[C@@H](O[C@@H]2O[C@H](CO)[C@H](O)[C@H](O[C@H]3O[C@H](CO)[C@H](O)[C@H](O)[C@H]3NC(C)=O)[C@H]2O[C@@H]2O[C@@H](C)[C@@H](O)[C@@H](O)[C@@H]2O)[C@H](O)[C@H]1NC(C)=O.O=C1C=CN([C@@H]2O[C@H](COP(=O)([O-])OP(=O)([O-])[O-])[C@@H](O)[C@H]2O)C(=O)N1.[H+]
Status: approved, chemically balanced.
Gene Ontology function: GO:0004380 glycoprotein-fucosylgalactoside alpha-N-acetylgalactosaminyltransferase activity
Cross-references: MetaCyc RXN-18243
Comment: Citation (not indexed by PubMed): DOI: 10.1021/acscatal.6b02755 J Ye, X Liu, P Peng, W Yi, X Chen, F Wang, H Cao (2016) Diversity-oriented enzymatic modular assembly of ABO histo-blood group antigens. ACS Catalysis, 6, 12, 8140-8144
Specific form of: an alpha-L-fucosyl-(1->2)-beta-D-galactosyl derivative + UDP-N-acetyl-alpha-D-galactosamine = an N-acetyl-alpha-D-galactosaminyl-(1->3)-[alpha-L-fucosyl-(1->2)]-beta-D-galactosyl derivative + UDP + H(+) (RHEA:19021)

Enzymes curated in Swiss-Prot (1 proteins, 1 organisms):
- Homo sapiens (Human): ABO, Histo-blood group ABO system transferase (P16442; physiological direction left-to-right; experimental; PMID:16326711)

Literature: PMID:18842049, PMID:16326711
